Organism: Homo sapiens
Source: scConnect, family

Members (7):
PRKAA1, PRKAA2, PRKAB1, PRKAB2, PRKAG1, PRKAG2, PRKAG3

Category: AMPK subfamily